Reactions of EC class 1.3.4 outside named pathways (BKMS-react)

- fumarate reductase (CoM/CoB) (EC 1.3.4.1): fumarate + CoM + CoB = succinate + CoM-S-S-CoB
   note: natural substrates
   ids: MetaCyc RXN-15295; BRENDA BR50936